Camptothecin
Cricetulus griseus, Comparative Toxicogenomics Database, MeSH D002166

Camptothecin results in decreased activity of protein:
- TOP1 (PMID 19201781)

Interactions in context:
- FANCG gene mutant form results in increased susceptibility to Camptothecin (PMID 11751423)
- Decitabine inhibits the reaction [Camptothecin results in decreased activity of TOP1 protein] (PMID 19201781)

Effects on cell and tissue processes:
- Camptothecin results in increased positive regulation of apoptotic DNA fragmentation, in CHO Cells (PMID 9727944)
- Camptothecin affects regulation of glycolytic process, in CHO Cells (PMID 9727944)
- [Camptothecin affects regulation of glycolytic process] which results in increased abundance of fructose-1,6-diphosphate, in CHO Cells (PMID 9727944)
- Camptothecin affects regulation of phospholipid metabolic process, in CHO Cells (PMID 9727944)
- [Camptothecin affects regulation of phospholipid metabolic process] which results in increased abundance of Cytidine Diphosphate Choline, in CHO Cells (PMID 9727944)
- Camptothecin affects regulation of purine nucleotide metabolic process, in CHO Cells (PMID 9727944)
- [Camptothecin affects regulation of purine nucleotide metabolic process] which results in decreased abundance of NAD, in CHO Cells (PMID 9727944)
